L-proline + L-tryptophan + 2 ATP = brevianamide F + 2 AMP + 2 diphosphate + 2 H(+)
Rhea reaction RHEA:35935

Participants:
- L-proline [L-proline zwitterion]: CHEBI:60039; formula C5H9NO2, charge 0; SMILES O=C([O-])[C@@H]1CCC[NH2+]1
- L-tryptophan [L-tryptophan zwitterion]: CHEBI:57912; formula C11H12N2O2, charge 0; SMILES [NH3+][C@@H](Cc1c[nH]c2ccccc12)C(=O)[O-]
- 2 x ATP [ATP(4−)]: CHEBI:30616; formula C10H12N5O13P3, charge -4; SMILES Nc1ncnc2c1ncn2[C@@H]1O[C@H](COP(=O)([O-])OP(=O)([O-])OP(=O)([O-])[O-])[C@@H](O)[C@H]1O
- brevianamide F: CHEBI:64530; formula C16H17N3O2, charge 0; SMILES O=C1N[C@@H](Cc2c[nH]c3ccccc23)C(=O)N2CCC[C@@H]12
- 2 x AMP [adenosine 5'-monophosphate(2−)]: CHEBI:456215; formula C10H12N5O7P, charge -2; SMILES Nc1ncnc2c1ncn2[C@@H]1O[C@H](COP(=O)([O-])[O-])[C@@H](O)[C@H]1O
- 2 x diphosphate [diphosphate(3−)]: CHEBI:33019; formula HO7P2, charge -3; SMILES O=P([O-])([O-])OP(=O)([O-])O
- 2 x H(+) [hydron]: CHEBI:15378; formula H, charge 1; SMILES [H+]
Reaction SMILES (left to right): O=C([O-])[C@@H]1CCC[NH2+]1.[NH3+][C@@H](CC1=CNC2=C1C=CC=C2)C(=O)[O-].NC1=NC=NC2=C1N=CN2[C@@H]1O[C@H](COP(=O)([O-])OP(=O)([O-])OP(=O)([O-])[O-])[C@@H](O)[C@H]1O.NC1=NC=NC2=C1N=CN2[C@@H]1O[C@H](COP(=O)([O-])OP(=O)([O-])OP(=O)([O-])[O-])[C@@H](O)[C@H]1O>>[H][C@@]12CCCN1C(=O)[C@H](CC1=CNC3=C1C=CC=C3)NC2=O.NC1=NC=NC2=C1N=CN2[C@@H]1O[C@H](COP(=O)([O-])[O-])[C@@H](O)[C@H]1O.NC1=NC=NC2=C1N=CN2[C@@H]1O[C@H](COP(=O)([O-])[O-])[C@@H](O)[C@H]1O.O=P([O-])([O-])OP(=O)([O-])O.O=P([O-])([O-])OP(=O)([O-])O.[H+].[H+]
Status: approved, chemically balanced.
Cross-references: MetaCyc RXN-15642

Enzymes curated in Swiss-Prot (5 proteins, 5 organisms):
- Aspergillus fumigatus (Neosartorya fumigata): ftmA, Nonribosomal peptide synthetase ftmA (B9WZX0; experimental; PMID:16755625, PMID:24121553)
- Aspergillus fumigatus (strain ATCC MYA-4609 / CBS 101355 / FGSC A1100 / Af293) (Neosartorya fumigata): ftmA, Nonribosomal peptide synthetase ftmA (Q4WAW3; experimental; PMID:16755625, PMID:24121553)
- Aspergillus fischeri (strain ATCC 1020 / DSM 3700 / CBS 544.65 / FGSC A1164 / JCM 1740 / NRRL 181 / WB 181) (Neosartorya fischeri): ftmA, Nonribosomal peptide synthetase ftmA (A1DA59; by similarity)
- Aspergillus sp. (strain MF297-2): notE, Nonribisomal peptide synthetase notE (E1ACQ0; physiological direction left-to-right; curator inference; PMID:20722388)
- Aspergillus versicolor: notE', Nonribisomal peptide synthetase notE' (L7WU80; physiological direction left-to-right; curator inference; PMID:23213353)

Literature: PMID:20722388, PMID:16755625
